MNXR183629: N-terminal methionine N(alpha)-acetyltransferase NatB

Reaction: acetyl-CoA (MNXM1104266) + N-terminal L-methionyl-L-asparagine residue (MNXM163483) = CoA (MNXM727276)
Not balanced or not checked.
EC numbers: 2.3.1.254 (N-terminal methionine N(alpha)-acetyltransferase NatB)

The same reaction in each source database:
- ModelSEED rxn40712: Acetyl-CoA + L-methionyl-L-asparaginyl-Protein = CoA + H+
